camylofine
Homo sapiens, Comparative Toxicogenomics Database, MeSH C004644

Camylofine results in decreased activity of protein:
- KCNH2 (PMID 28551711)
